Reaction: aldehydo-D-galactose (MNXM162496) + H(+) (MNXM1) + ATP (MNXM3) = ADP (MNXM40333) + D-Allose 6-phosphate (MNXM729665)
Mass and charge balanced.

The same reaction in each source database:
- ModelSEED: ATP + D-Galactose = ADP + H+ + D-Hexose 6-phosphate

Names: Hexokinase; Glucokinase; HEXOKINASE-RXN.c.chlamyexp.D-Galactose; Hexokinase type IV; hexokinase
EC numbers: 2.7.1.1 (hexokinase)
Source identifiers: ModelSEED rxn38880
MetaNetX MNXR182583
